Terpentecin
KEGG compound C21093

Properties:
* Formula: C20H28O6
* Exact mass: 364.1886
* Mol weight: 364.43

Reactions:
* Terpentetriene <=> Terpentecin (R11069)

Pathways:
* Biosynthesis of various antibiotics (map00998)
* Metabolic pathways (map01100)
* Biosynthesis of secondary metabolites (map01110)

Modules:
* Terpentecin biosynthesis, GGAP => terpentecin (M00788)

Classification:
* Lipids > PR  Prenol lipids > PR01 Isoprenoids > PR0104 C20 isoprenoids (diterpenes) > PR010404 Colensane and clerodane diterpenoids
* Secondary metabolites in pathway maps [br08011.html] > Biosynthetic pathways and modules of secondary metabolites

Cross-references:
* CAS: 100440-25-3
* PubChem: 310920474
* LIPIDMAPS: LMPR0104040002
